Organism: Drosophila melanogaster

Ligands in cell-cell communication lists:
1. sli (Protein slit): listed by FlyPhoneDB2; Slit-Robo signaling pathway; high rank; annotation

Receptor: robo3